Organism: Mus musculus
Source: TRRUST v2
Content: regulatory links found by sentence-based text mining and checked by hand

Activated targets (1):
- Ins2 (insulin II): PMID 21127075

Transcription factor: Glis2 (GLIS family zinc finger 2)
